Target: MCRIP1
Organism: Homo sapiens
Identifier: C9JLW8
Protein name: Mapk-regulated corepressor-interacting protein 1

Regulation collected from pathway and interaction resources:
MAPK1 (Mitogen-activated protein kinase 1) inhibits MCRIP1 [PhosphoSite, SIGNOR, iPTMnet; PMID 25728771]
MAPK3 (Mitogen-activated protein kinase 3) inhibits MCRIP1 [PhosphoSite, SIGNOR, iPTMnet; PMID 25728771]
Phosphorylation at Ser21 by MAPK3 [PhosphoSite, SIGNOR; PMID 25728771]; MAPK1 [PhosphoSite, SIGNOR; PMID 25728771]
Phosphorylation at Thr30 by MAPK3 [PhosphoSite, SIGNOR; PMID 25728771]; MAPK1 [PhosphoSite, SIGNOR; PMID 25728771]

Intercellular roles and location: intracellular